EC 2.7.8.26: adenosylcobinamide-GDP ribazoletransferase (BRENDA)
BRENDA pathways: vitamin B12 metabolism
KEGG pathways: Porphyrin metabolism
MetaCyc pathways: 2-methyladeninyl adenosylcobamide biosynthesis from adenosylcobinamide-GDP; 4-methylphenyl adenosylcobamide biosynthesis from adenosylcobinamide-GDP; 5-hydroxybenzimidazolyl adenosylcobamide biosynthesis from adenosylcobinamide-GDP; 5-methoxy-6-methylbenzimidazolyl adenosylcobamide biosynthesis from adenosylcobinamide-GDP; 5-methoxybenzimidazolyl adenosylcobamide biosynthesis from adenosylcobinamide-GDP; 5-methylbenzimidazolyl adenosylcobamide biosynthesis from adenosylcobinamide-GDP; adeninyl adenosylcobamide biosynthesis from adenosylcobinamide-GDP; adenosylcobalamin biosynthesis from adenosylcobinamide-GDP I; adenosylcobalamin biosynthesis from adenosylcobinamide-GDP II; benzimidazolyl adenosylcobamide biosynthesis from adenosylcobinamide-GDP; phenyl adenosylcobamide biosynthesis from adenosylcobinamide-GDP; superpathway of adenosylcobalamin salvage from cobinamide I; superpathway of adenosylcobalamin salvage from cobinamide II

Protein:
- Methanothermobacter thermautotrophicus, Salmonella enterica [Maggio-Hall 2004]
- KOD1; Pyrococcus sp., Pyrococcus sp. KOD1 [Abd-Rahman 1997]
- serovar Typhimurium TR6583, wild-type and cobC strain (no salvage of cobyric acid); Salmonella enterica, Salmonella enterica LT2 [Zayas 2007b]
- serovar typhimurium; Salmonella enterica [Zayas 2007a]
- strains JE212 and JE2197; Salmonella enterica subsp. enterica serovar Typhimurium [Maggio-Hall 1999]
- cobV (P29936); Pseudomonas denitrificans (nom. rej.) [Cameron 1991]

Natural substrates and products:
- adenosylcobinamide-GDP + alpha-ribazole -> adenosylcobalamin + GMP (de novo synthesis of adenosylcobalamin under anaerobic conditions, nucleotide loop assembly pathway, final step in adenosylcobalamin biosynthesis, condensation of AdoCbi-GDP with alpha-ribazole to yield adenosylcobalamin); Salmonella enterica subsp. enterica serovar Typhimurium [Maggio-Hall 1999]
- adenosylcobinamide-GDP + alpha-ribazole -> GMP + adenosylcobalamin; Pseudomonas denitrificans (nom. rej.), Salmonella enterica subsp. enterica serovar Typhimurium, Pyrococcus sp., Pyrococcus sp. KOD1 [Cameron 1991, Maggio-Hall 1999, Abd-Rahman 1997]
- adenosylcobinamide-GDP + alpha-ribazole 5'-phosphate -> GMP + adenosylcobalamin 5'-phosphate; Pseudomonas denitrificans (nom. rej.) [Cameron 1991]
- adenosylcobinamide-GDP + alpha-ribazole-5'-phosphate + H2O -> GMP + adenosylcobalamin + phosphate + H+; Salmonella enterica [Zayas 2007a]
- alpha-ribazole-5'-phosphate + adenosylcobinamide-GDP -> GMP + ? (second last step in AdoCbl biosynthetic pathway followed by dephosphorylation of adenosylcobalamin 5-phosphate by alpha-ribazole-phosphate phosphatase (CobC)); Salmonella enterica, Salmonella enterica LT2 [Zayas 2007b]

Substrates and products:
- about 100fold more efficient with alpha-ribazole-5-phosphate as substrate than using alpha-ribazole, in vivo; Salmonella enterica, Salmonella enterica LT2 [Zayas 2007b]
- adenosylcobinamide-GDP + alpha-ribazole -> adenosylcobalamin + GMP; Salmonella enterica subsp. enterica serovar Typhimurium [Maggio-Hall 1999]
- adenosylcobinamide-GDP + alpha-ribazole -> GMP + adenosylcobalamin; Salmonella enterica [Zayas 2007a]
- adenosylcobinamide-GDP + alpha-ribazole 5'-phosphate -> GMP + adenosylcobalamin 5'-phosphate (alpha-ribazole-5-phosphate is a more preferred substrate compared to alpha-ribazole); Salmonella enterica [Zayas 2007a]
- alpha-ribazole + adenosylcobinamide-GDP -> GMP + adenosylcobalamin (1 h, 37°C, pH 9, in dim light, equimolar substrate concentration; product: reaction stop by KCN and incubation 10 min at 80°C, analysis by reverse-phase HPLC); Salmonella enterica, Salmonella enterica LT2 [Zayas 2007b]
- alpha-ribazole 5'-phosphate + adenosylcobinamide-GDP -> GMP + adenosylcobalamin 5'-phosphate (1 h, 37°C, pH 9, in dim light, equimolar substrate concentration; product: reaction stop by KCN and incubation 10 min at 80°C, analysis by reverse-phase HPLC); Salmonella enterica, Salmonella enterica LT2 [Zayas 2007b]

KM:
- 0.0009 mM for adenosylcobinamide-GDP (30°C, pH 9.0); Pseudomonas denitrificans (nom. rej.) [Cameron 1991]
- 0.0027 mM for alpha-ribazole 5'-phosphate (30°C, pH 9.0); Pseudomonas denitrificans (nom. rej.) [Cameron 1991]
- 0.0078 mM for alpha-ribazole (30°C, pH 9.0); Pseudomonas denitrificans (nom. rej.) [Cameron 1991]

kcat:
- 0.67 s-1 for alpha-ribazole; Salmonella enterica [Zayas 2007b]
- 83.3 s-1 for (4-chloro-3,5-dimethyl-1H-pyrazol-1-yl) (naphthalen-2-yl)methanone; Salmonella enterica [Zayas 2007b]

Specific activity:
- 0.008 µmol/min/mg (recombinant enzyme); Salmonella enterica subsp. enterica serovar Typhimurium [Maggio-Hall 1999]

Localisation:
- cell membrane (associated with inner membrane, integral membrane protein); Salmonella enterica [Maggio-Hall 2004]
- membrane; Methanothermobacter thermautotrophicus [Maggio-Hall 2004]

Subunits:
- x * 25285, deduced from nucleotide sequence; Pyrococcus sp. [Abd-Rahman 1997]

Molecular weight:
- 25285 Da (x * 25285, deduced from nucleotide sequence); Pyrococcus sp. [Abd-Rahman 1997]

Cloning:
- expressed in Escherichia coli strain C41(DE3); Salmonella enterica [Zayas 2007a]
- expression in Escherichia coli; Salmonella enterica [Maggio-Hall 2004]
- expression of His-tagged CobS in Escherichia coli; Salmonella enterica subsp. enterica serovar Typhimurium [Maggio-Hall 1999]
- expression of truncated CobV missing the first 20 codons in Escherichia coli; Pseudomonas denitrificans (nom. rej.) [Cameron 1991]
- His-tagged CobS expressed in Escherichia coli BL21(lambdaDE3); Salmonella enterica subsp. enterica serovar Typhimurium [Maggio-Hall 1999]

Purification:
- nickel affinity chromatography, recombinant CobS; Salmonella enterica subsp. enterica serovar Typhimurium [Maggio-Hall 1999]
- solubilisation and extraction from Escherichia coli C41(DE3) membranes in presence of DHPC (15 mM) following overexpression with hexa-His-tagged from pET15b plasmid carrying CobS (pCobS5 (cobS+)); Salmonella enterica [Zayas 2007b]
- Superose 12 HR, Phenyl-Superose, partially purified; Pseudomonas denitrificans (nom. rej.) [Cameron 1991]

Names used:
- adenosylcobalamin synthase; Salmonella enterica [Zayas 2007b]
- adenosylcobalamin-5-phosphate synthase; Salmonella enterica [Zayas 2007a]
- AdoCbl-5-P synthase; Salmonella enterica [Zayas 2007a, Zayas 2007b]
- cobalamin synthase; Salmonella enterica subsp. enterica serovar Typhimurium [Maggio-Hall 1999]
- CobS; Salmonella enterica subsp. enterica serovar Typhimurium, Salmonella enterica [Maggio-Hall 1999, Zayas 2007a, Zayas 2007b]
- CobV; Pseudomonas denitrificans (nom. rej.) [Cameron 1991]

References:
[Cameron 1991] Cameron, B.; Blanche, F.; Rouyez, M.C.; Bisch, D.; Famechon, A.; Couder, M.; Cauchois, L.; Thibaut, D.; Debussche, L.; Crouzet, J. Genetic analysis, nucleotide sequence, and products of two Pseudomonas denitrificans cob genes encoding nicotinate-nucleotide: dimethylbenzimidazole phosphoribosyltransferase and cobalamin (5-phosphate) synthase (1991), J. Bacteriol., 173, 6066-6073.
[Maggio-Hall 1999] Maggio-Hall, L.A.; Escalante-Semerena, J.C. In vitro synthesis of the nucleotide loop of cobalamin by Salmonella typhimurium enzymes (1999), Proc. Natl. Acad. Sci. USA, 96, 11798-11803.
[Abd-Rahman 1997] Abd-Rahman, R.N.Z.; Fujiwara, S.; Imanaka, T. Gene cloning and sequence analysis of cobyric acid synthase and cobalamin (5'-phosphate) synthase from hyperthermophilic archaeon Pyrococcus sp. KOD1 (1997), J. Ferment. Bioeng., 83, 109-112.
[Maggio-Hall 2004] Maggio-Hall, L.A.; Claas, K.R.; Escalante-Semerena, J.C. The last step in coenzyme B(12) synthesis is localized to the cell membrane in bacteria and archaea (2004), Microbiology, 150, 1385-1395.
[Zayas 2007a] Zayas, C.L.; Escalante-Semerena, J.C. Reassessment of the late steps of coenzyme B12 synthesis in Salmonella enterica: evidence that dephosphorylation of adenosylcobalamin-5-phosphate by the CobC phosphatase is the last step of the pathway (2007), J. Bacteriol., 189, 2210-2218.
[Zayas 2007b] Zayas, C.L.; Claas, K.; Escalante-Semerena, J.C. The CbiB protein of Salmonella enterica is an integral membrane protein involved in the last step of the de novo corrin ring biosynthetic pathway (2007), J. Bacteriol., 189, 7697-7708.